MNXR95741: Aldehyde dehydrogenase octadecanal NAD

Reaction: NADH + 2 H(+) + octadecanoate = octadecanal + NAD(+) + H2O
Mass and charge balanced.
Compounds:
- NADH (MNXM10; chebi:57945), C21H27N7O14P2, charge -2, SMILES NC(=O)C1=CN([C@@H]2O[C@H](COP(=O)([O-])OP(=O)([O-])OC[C@H]3O[C@@H](N4C=NC5=C4N=CN=C5N)[C@H](O)[C@@H]3O)[C@@H](O)[C@H]2O)C=CC1
- H(+) (MNXM1; mnx:PROTON), H, charge 1, SMILES [H+]
- octadecanoate (MNXM236; chebi:25629), C18H35O2, charge -1, SMILES CCCCCCCCCCCCCCCCCC(=O)[O-]
- octadecanal (MNXM2269; chebi:17034), C18H36O, charge 0, SMILES CCCCCCCCCCCCCCCCCC=O
- NAD(+) (MNXM8; chebi:57540), C21H26N7O14P2, charge -1, SMILES NC(=O)C1=CC=C[N+]([C@@H]2O[C@H](COP(=O)([O-])OP(=O)([O-])OC[C@H]3O[C@@H](N4C=NC5=C4N=CN=C5N)[C@H](O)[C@@H]3O)[C@@H](O)[C@H]2O)=C1
- H2O (WATER; mnx:WATER), H2O, charge 0, SMILES [H]O[H]
EC numbers: 1.2.1.48 (long-chain-aldehyde dehydrogenase)

The same reaction in each source database:
- BiGG ALDD18 (Aldehyde dehydrogenase octadecanal NAD): 2 H+ + Nicotinamide adenine dinucleotide - reduced + Octadecanoate (n-C18:0) = H2O H2O + Nicotinamide adenine dinucleotide + Octadecanal C18H36O
- Rhea 44020: octadecanal + NAD(+) + H2O = octadecanoate + NADH + 2 H(+)
- SABIO-RK 6803: NAD+ + H2O + Octadecanal = NADH + H+ + Stearate
- ModelSEED rxn09964 (aldehyde dehydrogenase (octadecanal, NAD); ALDD18): H2O + NAD + Octadecanal = NADH + 2 H+ + ocdca
